H2O (part 3 of 15)
KEGG compound C00001

## Reactions
- Estrone + H+ + Oxygen + NADPH <=> 16alpha-Hydroxyestrone + NADP+ + H2O (R02356, EC 1.14.14.1, 1.14.14.-)
- Urethane + H2O <=> Ethanol + CO2 + Ammonia (R02359, EC 3.5.1.75)
- Pectate + H2O <=> Digalacturonate + Pectate (R02360, EC 3.2.1.15, 3.2.1.82)
- Pectin + n H2O <=> n Methanol + Pectate (R02362, EC 3.1.1.11)
- 2 Hydroquinone + Oxygen <=> 2 p-Benzoquinone + 2 H2O (R02363, EC 1.14.18.1)
- Retinyl palmitate + H2O <=> Retinol + Hexadecanoic acid (R02368, EC 3.1.1.-)
- 3'-CMP + H2O <=> Cytidine + Orthophosphate (R02370, EC 3.1.3.6)
- Ecdysone + Reduced acceptor + Oxygen <=> 20-Hydroxyecdysone + Acceptor + H2O (R02374, EC 1.14.99.22)
- Propane-1,2-diol <=> Propanal + H2O (R02376, EC 4.2.1.28)
- L-Serine + Pyrazole <=> 3-(Pyrazol-1-yl)-L-alanine + H2O (R02378, EC 4.2.1.50)
- Sinapine + H2O <=> Sinapate + Choline (R02381, EC 3.1.1.49)
- Tyramine + H2O + Oxygen <=> 4-Hydroxyphenylacetaldehyde + Ammonia + Hydrogen peroxide (R02382, EC 1.4.3.21, 1.4.3.4)
- Tyramine + Oxygen + NADH + H+ <=> Dopamine + NAD+ + H2O (R02383, EC 1.14.18.1, 1.14.13.-)
- 2 Bilirubin + Oxygen <=> 2 Biliverdin + 2 H2O (R02394, EC 1.3.3.5)
- 5-Oxopentanoate + NAD+ + H2O <=> Glutarate + NADH + H+ (R02401, EC 1.2.1.20)
- L-Cystine + H2O <=> Pyruvate + Ammonia + Thiocysteine (R02408, EC 4.4.1.1, 4.4.1.13)
- Raffinose + H2O <=> Melibiose + D-Fructose (R02410, EC 3.2.1.26)
- Ubiquitin C-terminal thiolester + H2O <=> Ubiquitin + Thiol (R02418, EC 3.4.19.12)
- (R)-Malate <=> Maleic acid + H2O (R02419, EC 4.2.1.31)
- Allantoate + H2O <=> (S)-Ureidoglycolate + Urea (R02422, EC 3.5.3.4)
- Allantoate + H2O <=> (S)-Ureidoglycine + Ammonia + CO2 (R02423, EC 3.5.3.9)
- (S)-Allantoin + H2O <=> Allantoate (R02425, EC 3.5.2.5)
- CDP-glucose <=> CDP-4-dehydro-6-deoxy-D-glucose + H2O (R02426, EC 4.2.1.45)
- D-Xylonolactone + H2O <=> D-Xylonate (R02427, EC 3.1.1.110)
- D-Xylono-1,4-lactone + H2O <=> D-Xylonate (R02428, EC 3.1.1.68)
- D-Xylonate <=> 2-Dehydro-3-deoxy-D-xylonate + H2O (R02429, EC 4.2.1.82)
- L-Cysteate + NADH + H+ <=> 3-Sulfino-L-alanine + H2O + NAD+ (R02434)
- Quercitrin + H2O <=> L-Rhamnose + Quercetin (R02436, EC 3.2.1.40)
- Naringenin + [Reduced NADPH---hemoprotein reductase] + Oxygen <=> Eriodictyol + [Oxidized NADPH---hemoprotein reductase] + H2O (R02442, EC 1.14.14.81, 1.14.14.82)
- Naringenin + 2 [Reduced NADPH---hemoprotein reductase] + 2 Oxygen <=> Pentahydroxyflavanone + 2 [Oxidized NADPH---hemoprotein reductase] + 2 H2O (R02443, EC 1.14.14.81)
- Naringenin + 2-Oxoglutarate + Oxygen <=> Apigenin + Succinate + CO2 + H2O (R02445, EC 1.14.20.5)
- Benzoyl-CoA + Oxygen + NADPH + H+ <=> 3-Hydroxybenzoyl-CoA + NADP+ + H2O (R02449, EC 1.14.13.58)
- Benzoyl-CoA + Reduced ferredoxin + 2 ATP + 2 H2O <=> Cyclohexa-1,5-diene-1-carbonyl-CoA + Oxidized ferredoxin + 2 Orthophosphate + 2 ADP (R02451, EC 1.3.7.8)
- D-Ornithine + H2O + Oxygen <=> 5-Amino-2-oxopentanoic acid + Ammonia + Hydrogen peroxide (R02457, EC 1.4.3.3)
- D-Arginine + H2O <=> D-Ornithine + Urea (R02458, EC 3.5.3.10)
- (S)-Limonene + Oxygen + [Reduced NADPH---hemoprotein reductase] <=> (-)-trans-Carveol + [Oxidized NADPH---hemoprotein reductase] + H2O (R02468, EC 1.14.14.51)
- (S)-Limonene + [Reduced NADPH---hemoprotein reductase] + Oxygen <=> (-)-trans-Isopiperitenol + [Oxidized NADPH---hemoprotein reductase] + H2O (R02469, EC 1.14.14.99)
- (S)-Limonene + [Reduced NADPH---hemoprotein reductase] + Oxygen <=> (-)-Perillyl alcohol + [Oxidized NADPH---hemoprotein reductase] + H2O (R02470, EC 1.14.14.52)
- Pantothenate + H2O <=> (R)-Pantoate + beta-Alanine (R02474, EC 3.5.1.22)
- Deoxycytidine + H2O <=> Deoxyuridine + Ammonia (R02485, EC 3.5.4.5)
- Citramalyl-CoA <=> Itaconyl-CoA + H2O (R02490, EC 4.2.1.56)
- (3S)-Citramalyl-CoA <=> Itaconyl-CoA + H2O (R02491, EC 4.2.1.56)
- 2 Nitric oxide + NADH + H+ <=> Nitrous oxide + NAD+ + H2O (R02492, EC 1.7.1.14)
- Pyridoxamine + Orthophosphate <=> Pyridoxamine phosphate + H2O (R02494, EC 3.1.3.74)
- Testosterone + [Reduced NADPH---hemoprotein reductase] + Oxygen <=> 19-Hydroxytestosterone + [Oxidized NADPH---hemoprotein reductase] + H2O (R02501, EC 1.14.14.14)
- Testosterone + [Reduced NADPH---hemoprotein reductase] + Oxygen <=> 7alpha-Hydroxytestosterone + [Oxidized NADPH---hemoprotein reductase] + H2O (R02503, EC 1.14.14.1)
- Trimetaphosphoric acid + H2O <=> Triphosphate (R02504, EC 3.6.1.2)
- N,N-Dimethylformamide + H2O <=> Dimethylamine + Formate (R02509, EC 3.5.1.56)
- Trimethylamine + H2O + Electron-transferring flavoprotein <=> Dimethylamine + Formaldehyde + Reduced electron-transferring flavoprotein (R02511, EC 1.5.8.2)
- NG,NG-Dimethyl-L-arginine + H2O <=> Dimethylamine + L-Citrulline (R02513, EC 3.5.3.18)
- 4-Hydroxyphenylacetate + Oxygen + NADH + H+ <=> Homogentisate + NAD+ + H2O (R02514, EC 1.14.13.18)
- 3-Hydroxyphenylacetate + Oxygen + NADH + H+ <=> Homogentisate + NAD+ + H2O (R02515, EC 1.14.13.63)
- 4-Hydroxyphenylacetate + Oxygen + NADPH + H+ <=> Homogentisate + NADP+ + H2O (R02516, EC 1.14.13.18)
- 3-Hydroxyphenylacetate + Oxygen + NADPH + H+ <=> Homogentisate + NADP+ + H2O (R02517, EC 1.14.13.63)
- Homogentisate + Oxygen + NADPH <=> Gentisate aldehyde + CO2 + NADP+ + H+ + H2O (R02518, EC 4.1.1.-)
- Homogentisate + Oxygen <=> Gentisate aldehyde + CO2 + H2O (R02520, EC 1.13.12.-)
- L-Arabinonate <=> 2-Dehydro-3-deoxy-L-arabinonate + H2O (R02522, EC 4.2.1.25)
- L-Arabinono-1,4-lactone + H2O <=> L-Arabinonate (R02526, EC 3.1.1.15)
- Aminoacetone + H2O + Oxygen <=> Methylglyoxal + Ammonia + Hydrogen peroxide (R02529, EC 1.4.3.21, 1.4.3.4)
- L-Noradrenaline + H2O + Oxygen <=> 3,4-Dihydroxymandelaldehyde + Ammonia + Hydrogen peroxide (R02532, EC 1.4.3.4)
- Dopamine + 2 Ascorbate + Oxygen <=> L-Noradrenaline + 2 Monodehydroascorbate + H2O (R02535, EC 1.14.17.1)
- Phenylacetaldehyde + NAD+ + H2O <=> Phenylacetic acid + NADH + H+ (R02536, EC 1.2.1.39, 1.2.1.5)
- Phenylacetaldehyde + NADP+ + H2O <=> Phenylacetic acid + NADPH + H+ (R02537, EC 1.2.1.5)
- 2-Phenylacetamide + H2O <=> Phenylacetic acid + Ammonia (R02540, EC 3.5.1.4)
- Sphingomyelin + H2O <=> N-Acylsphingosine + Choline phosphate (R02541, EC 3.1.4.12)
- Sphingomyelin + H2O <=> Choline + Ceramide 1-phosphate (R02542, EC 3.1.4.41)
- trans-2,3-Epoxysuccinate + H2O <=> meso-Tartaric acid (R02547, EC 3.3.2.4)
- 4-Aminobutyraldehyde + NAD+ + H2O <=> 4-Aminobutanoate + NADH + H+ (R02549, EC 1.2.1.19, 1.2.1.3)
- Benzyl alcohol + 2 Oxidized ferredoxin + H2O <=> Toluene + Oxygen + 2 Reduced ferredoxin + 2 H+ (R02550, EC 1.14.15.26, 1.14.13.-)
- N-Benzyloxycarbonylglycine + H2O <=> Benzyl alcohol + CO2 + Glycine (R02551, EC 3.5.1.58)
- N(alpha)-Benzyloxycarbonyl-L-leucine + H2O <=> Benzyl alcohol + CO2 + L-Leucine (R02552, EC 3.5.1.64)
- Cyclopentanone + Oxygen + NADPH + H+ <=> 5-Valerolactone + NADP+ + H2O (R02554, EC 1.14.13.16)
- Deoxyadenosine + H2O <=> Deoxyinosine + Ammonia (R02556, EC 3.5.4.4)
- Prunasin + H2O <=> Mandelonitrile + D-Glucose (R02558, EC 3.2.1.118, 3.2.1.21)
- Trimethylamine + 2 Ferricytochrome c + H2O <=> Trimethylamine N-oxide + 2 Ferrocytochrome c + 2 H+ (R02560, EC 1.7.2.3)
- 4-Aminobenzoate + Oxygen + NADH + H+ <=> 4-Hydroxyaniline + CO2 + NAD+ + H2O (R02561, EC 1.14.13.27)
- 4-Aminobenzoate + Oxygen + NADPH + H+ <=> 4-Hydroxyaniline + CO2 + NADP+ + H2O (R02562, EC 1.14.13.27)
- Cyclohexylsulfamate + H2O <=> Cyclohexylamine + Sulfate (R02564, EC 3.10.1.2)
- Betaine aldehyde + NAD+ + H2O <=> Betaine + NADH + 2 H+ (R02565, EC 1.2.1.8)
- Betaine aldehyde + NADP+ + H2O <=> Betaine + NADPH + 2 H+ (R02566, EC 1.2.1.8)
- Prostaglandin E2 <=> Prostaglandin A2 + H2O (R02583)
- Protein tyrosine phosphate + H2O <=> Protein tyrosine + Orthophosphate (R02585, EC 3.1.3.48)
- 2-Deoxy-D-glucose 6-phosphate + H2O <=> 2-Deoxy-D-glucose + Orthophosphate (R02587, EC 3.1.3.68)
- 2-Deoxy-alpha-D-glucoside + H2O <=> Alcohol + 2-Deoxy-D-glucose (R02588, EC 3.2.1.112)
- 3-Hydroxybenzoate + Oxygen + NADH + H+ <=> 2,5-Dihydroxybenzoate + NAD+ + H2O (R02589, EC 1.14.13.24)
- sn-Glycero-3-phosphocholine + H2O <=> Glycerol + Choline phosphate (R02591, EC 3.1.4.38)
- Coniferin + H2O <=> Coniferyl alcohol + D-Glucose (R02595, EC 3.2.1.126)
- N-Acylneuraminate 9-phosphate + H2O <=> N-Acylneuraminate + Orthophosphate (R02597, EC 3.1.3.29)
- CMP-N-acylneuraminate + H2O <=> CMP + N-Acylneuraminate (R02598, EC 3.1.4.40)
- 2-Hydroxy-2,4-pentadienoate + H2O <=> 4-Hydroxy-2-oxopentanoate (R02601, EC 4.2.1.80)
- 2-Hydroxy-2,4-pentadienoate + Succinate <=> 2-Hydroxy-6-oxonona-2,4-diene-1,9-dioate + H2O (R02603, EC 3.7.1.14)
- 2-Hydroxy-2,4-pentadienoate + Formate <=> 2-Hydroxymuconate semialdehyde + H2O (R02604, EC 3.7.1.9)
- 2-Amino-4-chloro-4-pentenoic acid + H2O <=> 2-Hydroxy-2,4-pentadienoate + Cl- + Ammonia (R02605, EC 4.5.1.4)
- 2-Hydroxy-6-oxo-6-phenylhexa-2,4-dienoate + H2O <=> Benzoate + 2-Hydroxy-2,4-pentadienoate (R02606, EC 3.7.1.8)
- Phenethylamine + H2O + Acceptor <=> Phenylacetaldehyde + Ammonia + Reduced acceptor (R02612, EC 1.4.9.2)
- Phenethylamine + Oxygen + H2O <=> Phenylacetaldehyde + Ammonia + Hydrogen peroxide (R02613, EC 1.4.3.21, 1.4.3.4)
- 3-Sulfino-L-alanine + NAD+ + H2O <=> 3-Sulfinylpyruvate + Ammonia + NADH + H+ (R02618, EC 1.4.1.-)
- Protein-L-arginine + H2O <=> Protein L-citrulline + Ammonia (R02621, EC 3.5.3.15)
- Protein glutamine + H2O <=> Protein glutamate + Ammonia (R02622, EC 3.5.1.44)
- Protein glutamate methyl ester + H2O <=> Protein glutamate + Methanol (R02624, EC 3.1.1.61)
- Glycerol 1,2-cyclic phosphate + H2O <=> DL-Glycerol 1-phosphate (R02648, EC 3.1.4.42)
- Gentisate aldehyde + NAD+ + H2O <=> 2,5-Dihydroxybenzoate + NADH + H+ (R02655, EC 1.2.1.29)
- 2,5-Dihydroxybenzoate + Hydrogen peroxide <=> Gentisate aldehyde + Oxygen + H2O (R02657, EC 1.2.3.1)
- 2-Keto-D-gluconic acid <=> 2-Dehydro-D-glucono-1,5-lactone + H2O (R02659)
- 3-Hydroxy-L-kynurenine + H2O <=> 3-Hydroxyanthranilate + L-Alanine (R02668, EC 3.7.1.3)
- 4-Cresol + 4 Oxidized azurin + H2O <=> 4-Hydroxybenzaldehyde + 4 Reduced azurin + 4 H+ (R02675, EC 1.17.9.1)
- ADP-mannose + H2O <=> AMP + D-Mannose 1-phosphate (R02677, EC 3.6.1.21)
- Indole-3-acetaldehyde + NAD+ + H2O <=> Indole-3-acetate + NADH + H+ (R02678, EC 1.2.1.3)
- Indole-3-acetaldehyde + Oxygen + H2O <=> Indole-3-acetate + Hydrogen peroxide (R02681, EC 1.2.3.7)
- Long-chain-fatty-acyl ethyl ester + H2O <=> Long-chain fatty acid + Ethanol (R02682, EC 3.1.1.67)
- (3S)-3-Hydroxyacyl-CoA <=> trans-2,3-Dehydroacyl-CoA + H2O (R02685, EC 4.2.1.17, 4.2.1.74)
- 1,2-Diacyl-sn-glycerol + H2O <=> 1-Acylglycerol + Fatty acid (R02687, EC 3.1.1.3)
- 1,2-Diacyl-sn-glycerol + H2O <=> 2-Acylglycerol + Fatty acid (R02688, EC 3.1.1.3)
- 4-Hydroxyphenylacetaldehyde + NAD+ + H2O <=> 4-Hydroxyphenylacetate + NADH + H+ (R02695, EC 1.2.1.29, 1.2.1.39)
- 4-Hydroxyphenylacetaldehyde + NADP+ + H2O <=> 4-Hydroxyphenylacetate + NADPH + H+ (R02697, EC 1.2.1.5)
- 4-Hydroxyphenylacetate + Oxygen + NADH + H+ <=> 3,4-Dihydroxyphenylacetate + NAD+ + H2O (R02698, EC 1.14.14.9)
- N-Acetyl-D-mannosamine + Orthophosphate <=> N-Acetyl-D-mannosamine 6-phosphate + H2O (R02706, EC 3.1.3.-)
- N-Acetyl-D-mannosamine + UDP <=> UDP-N-acetyl-D-mannosamine + H2O (R02707, EC 5.1.3.14, 3.2.1.-)
- 4-Hydroxyphenylacetonitrile + Oxygen + [Reduced NADPH---hemoprotein reductase] <=> (S)-4-Hydroxymandelonitrile + [Oxidized NADPH---hemoprotein reductase] + H2O (R02708, EC 1.14.14.37)
- 4-Methylene-L-glutamine + H2O <=> 4-Methylene-L-glutamate + Ammonia (R02712, EC 3.5.1.67)
- D-Arabinono-1,4-lactone + H2O <=> D-Arabinonate (R02714, EC 3.1.1.30)
- Xanthosine 5'-phosphate + H2O <=> Xanthosine + Orthophosphate (R02719, EC 3.1.3.5)
- XTP + H2O <=> Xanthosine 5'-phosphate + Diphosphate (R02720, EC 3.6.1.66, 3.6.1.-)
- L-Serine + Indoleglycerol phosphate <=> L-Tryptophan + D-Glyceraldehyde 3-phosphate + H2O (R02722, EC 4.2.1.20)
- Cholesterol + Oxygen + 2 Reduced adrenal ferredoxin + 2 H+ <=> 22(R)-Hydroxycholesterol + H2O + 2 Oxidized adrenal ferredoxin (R02723, EC 1.14.15.6)
- Cholesterol + 3 Oxygen + 6 H+ + 6 Reduced adrenal ferredoxin <=> 4-Methylpentanal + Pregnenolone + 4 H2O + 6 Oxidized adrenal ferredoxin (R02724, EC 1.14.15.6)
- 2 Reduced adrenal ferredoxin + Androstenedione + Oxygen + 2 H+ <=> 11beta-Hydroxyandrost-4-ene-3,17-dione + 2 Oxidized adrenal ferredoxin + H2O (R02725, EC 1.14.15.4)
- 2 Reduced adrenal ferredoxin + Steroid + Oxygen + 2 H+ <=> 11beta-Hydroxysteroid + 2 Oxidized adrenal ferredoxin + H2O (R02726, EC 1.14.15.4)
- beta-D-Fructose 2,6-bisphosphate + H2O <=> beta-D-Fructose 2-phosphate + Orthophosphate (R02730, EC 3.1.3.54)
- beta-D-Fructose 2,6-bisphosphate + H2O <=> beta-D-Fructose 6-phosphate + Orthophosphate (R02731, EC 3.1.3.46)
- N6-Acetyl-LL-2,6-diaminoheptanedioate + H2O <=> Acetate + LL-2,6-Diaminoheptanedioate (R02733, EC 3.5.1.47)
- N-Succinyl-LL-2,6-diaminoheptanedioate + H2O <=> Succinate + LL-2,6-Diaminoheptanedioate (R02734, EC 3.5.1.18)
- sn-Glycero-3-phosphocholine + Carboxylate <=> 2-Acyl-sn-glycero-3-phosphocholine + H2O (R02744, EC 3.1.1.5)
- 1-(1-Alkenyl)-sn-glycero-3-phosphocholine + H2O <=> Aldehyde + sn-Glycero-3-phosphocholine (R02745, EC 3.3.2.2)
- 1-Acyl-sn-glycero-3-phosphocholine + H2O <=> sn-Glycero-3-phosphocholine + Fatty acid (R02746, EC 3.1.1.5)
- 2-Acyl-sn-glycero-3-phosphocholine + H2O <=> sn-Glycero-3-phosphocholine + Fatty acid (R02747, EC 3.1.1.5)
- Deoxynucleoside 3'-phosphate + H2O <=> Deoxynucleoside + Orthophosphate (R02751, EC 3.1.3.34)
- D-Glucarate <=> 5-Dehydro-4-deoxy-D-glucarate + H2O (R02752, EC 4.2.1.40)
- meso-2,6-Diaminoheptanedioate + NADP+ + H2O <=> L-2-Amino-6-oxoheptanedioate + Ammonia + NADPH + H+ (R02755, EC 1.4.1.16)
- 2-Hydroxymuconate semialdehyde + NAD+ + H2O <=> 2-Hydroxymuconate + NADH + H+ (R02762, EC 1.2.1.85)
- (S)-Methylmalonyl-CoA + H2O <=> Methylmalonate + CoA (R02764, EC 3.1.2.17)
- N-Acylneuraminate 9-phosphate + Orthophosphate <=> N-Acyl-D-mannosamine 6-phosphate + Phosphoenolpyruvate + H2O (R02769, EC 2.5.1.57)
- alpha,alpha'-Trehalose 6-phosphate + H2O <=> alpha,alpha-Trehalose + Orthophosphate (R02778, EC 3.1.3.12)
- 2,4,6/3,5-Pentahydroxycyclohexanone <=> 3D-3,5/4-Trihydroxycyclohexane-1,2-dione + H2O (R02782, EC 4.2.1.44)
- Taurocholate + H2O <=> Cholic acid + Taurine (R02797, EC 3.5.1.24)
- Cholic acid <=> 3alpha,12alpha-Dihydroxy-5beta-chol-6-enoate + H2O (R02798)
- Prostaglandin D2 <=> Prostaglandin J2 + H2O (R02801)
- Nitrogen + 2 Ferricytochrome c + H2O <=> Nitrous oxide + 2 Ferrocytochrome c + 2 H+ (R02804, EC 1.7.2.4)
- P1,P4-Bis(5'-xanthosyl) tetraphosphate + H2O <=> XTP + Xanthosine 5'-phosphate (R02805, EC 3.6.1.17)
- 2 Iodide + Hydrogen peroxide + 2 H+ <=> Iodine + 2 H2O (R02810, EC 1.11.1.8)
- (R)-10-Hydroxystearate <=> (9Z)-Octadecenoic acid + H2O (R02813, EC 4.2.1.53)
- Oleoyl-[acyl-carrier protein] + H2O <=> Acyl-carrier protein + (9Z)-Octadecenoic acid (R02814, EC 3.1.2.14)
- Pterin + H2O <=> 2,4-Dihydroxypteridine + Ammonia (R02815, EC 3.5.4.11)
- L-Serine-phosphoethanolamine + H2O <=> L-Serine + Ethanolamine phosphate (R02817, EC 3.1.4.13)
- Epoxide + H2O <=> Glycol (R02822, EC 3.3.2.10)
- Alkene + Oxygen + NADH + H+ <=> Epoxide + NAD+ + H2O (R02823, EC 1.14.13.25)
- Aliphatic amide <=> Nitrile + H2O (R02826, EC 4.2.1.84)
- Aliphatic aldoxime <=> Aliphatic nitrile + H2O (R02827, EC 4.8.1.2)
- Monocarboxylic acid amide <=> Nitrile + H2O (R02828, EC 4.2.1.84)
- Orcinol + Oxygen + NADH + H+ <=> 2,3,5-Trihydroxytoluene + NAD+ + H2O (R02830, EC 1.14.13.6)
- Chitosan + H2O <=> D-Glucosaminide + Chitosan (R02833, EC 3.2.1.132)
- 21-Deoxycortisol + [Reduced NADPH---hemoprotein reductase] + Oxygen <=> Cortisol + [Oxidized NADPH---hemoprotein reductase] + H2O (R02838, EC 1.14.14.16)
- 11-Deoxycortisol + 2 Reduced ferredoxin + Oxygen + 2 H+ <=> Cortisol + 2 Oxidized ferredoxin + H2O (R02843, EC 1.14.15.4)
- O-Phospho-D-serine + H2O <=> D-Serine + Orthophosphate (R02853, EC 3.1.3.3)
- Hydrofluoric acid + Glycolate <=> Fluoroacetate + H2O (R02857, EC 3.8.1.3)
- Nicotine + Acceptor + H2O <=> (S)-6-Hydroxynicotine + Reduced acceptor (R02860, EC 1.5.99.4)
- Sorbitol 6-phosphate + H2O <=> D-Sorbitol + Orthophosphate (R02866, EC 3.1.3.50)
- Squalene + Oxygen + [Reduced NADPH---hemoprotein reductase] <=> (S)-2,3-Epoxysqualene + [Oxidized NADPH---hemoprotein reductase] + H2O (R02874, EC 1.14.14.17)
- Squalene + H2O <=> Tetrahymanol (R02875, EC 4.2.1.123)
- Octane + 2 Reduced rubredoxin + Oxygen + 2 H+ <=> 1-Octanol + 2 Oxidized rubredoxin + H2O (R02879, EC 1.14.15.3)
- Caldesmon phosphate + H2O <=> Caldesmon + Orthophosphate (R02885, EC 3.1.3.55)
- Cellulose + H2O <=> Cellulose + Cellobiose (R02886, EC 3.2.1.91)
- Cellodextrin + (n-2) H2O <=> (n-2) D-Glucose + Cellobiose (R02887, EC 3.2.1.21, 3.2.1.74)
- Phloretin + H2O <=> Phloretate + Phloroglucinol (R02901, EC 3.7.1.4)
- Scytalone <=> 1,3,8-Naphthalenertriol + H2O (R02907, EC 4.2.1.94)
- Serotonin + H2O + Oxygen <=> 5-Hydroxyindoleacetaldehyde + Ammonia + Hydrogen peroxide (R02908, EC 1.4.3.4)
- 4-Imidazolone-5-propanoate <=> Urocanate + H2O (R02914, EC 4.2.1.49)
- Medicarpin + NADP+ + H2O <=> (-)-Vestitone + NADPH + H+ (R02915)
- L-Adrenaline + H2O + Oxygen <=> 3,4-Dihydroxymandelaldehyde + Methylamine + Hydrogen peroxide (R02919, EC 1.4.3.4)
- Creatinine + H2O <=> N-Methylhydantoin + Ammonia (R02922, EC 3.5.4.21)
- D-Arginine + H2O + Oxygen <=> 5-Guanidino-2-oxopentanoate + Ammonia + Hydrogen peroxide (R02923, EC 1.4.3.3)
- Melibiitol + H2O <=> D-Sorbitol + D-Galactose (R02926, EC 3.2.1.22)
- N5-Ethyl-L-glutamine + H2O <=> L-Glutamate + Ethylamine (R02930, EC 3.5.1.65)
- L-Gulono-1,4-lactone + H2O <=> L-Gulonate (R02933, EC 3.1.1.17, 3.1.1.25)
- Pentanamide + H2O <=> Pentanoate + Ammonia (R02938, EC 3.5.1.50)
- 2-Propynal + NAD+ + H2O <=> Propynoate + NADH + H+ (R02940, EC 1.2.1.3)
- Salicylaldehyde + NAD+ + H2O <=> Salicylate + NADH + H+ (R02941, EC 1.2.1.65, 1.2.1.-)
- Aspirin + H2O <=> Salicylate + Acetate (R02942, EC 3.1.1.55)
- 4-Coumarate + Oxygen + Caffeate <=> Caffeate + H2O + Caffeoquinone (R02950, EC 1.14.18.1)
- S-Alkyl-L-cysteine + H2O <=> Alkyl thiol + Ammonia + Pyruvate (R02953, EC 4.4.1.13)
- D-Glucuronolactone + NAD+ + 2 H2O <=> D-Glucarate + NADH + H+ (R02957, EC 1.2.1.3)
- DNA 4,6-diamino-5-formamidopyrimidine <=> DNA adenine + H2O (R02960, EC 4.3.2.4)
- Lactoyl-CoA <=> Propenoyl-CoA + H2O (R02963, EC 4.2.1.54)
- Pantetheine + H2O <=> Pantothenate + Cysteamine (R02973, EC 3.5.1.92)
- Sepiapterin + H2O <=> Xanthopterin-B2 + Ammonia (R02974, EC 3.5.4.24)
- dTDP-glucose + 2 NADP+ + H2O <=> dTDP-D-glucuronate + 2 NADPH + 2 H+ (R02983, EC 1.1.1.-)
- Prunasin + D-Glucose <=> Amygdalin + H2O (R02985, EC 3.2.1.117, 3.2.1.21)
- 2-Furoyl-CoA + Acceptor + H2O <=> S-(5-Hydroxy-2-furoyl)-CoA + Reduced acceptor (R02987, EC 1.3.99.8)
- 2-Oxo-2,3-dihydrofuran-5-acetate + H2O <=> 3-Oxoadipate (R02991, EC 3.1.1.24)
- 4-Pyridoxolactone + H2O <=> 4-Pyridoxate (R02992, EC 3.1.1.27)
- 6-Oxocineole + Oxygen + NADPH + H+ <=> 1,6,6-Trimethyl-2,7-dioxabicyclo[3.2.2]nonan-3-one + NADP+ + H2O (R02995, EC 1.14.13.51)
- Chlorogenate + H2O <=> Caffeate + Quinate (R02997, EC 3.1.1.42)
- Deamino-NAD+ + H2O <=> AMP + Nicotinate D-ribonucleotide (R03004, EC 3.6.1.22, 3.6.1.9)
- Formononetin + [Reduced NADPH---hemoprotein reductase] + Oxygen <=> Calycosin + [Oxidized NADPH---hemoprotein reductase] + H2O (R03006, EC 1.14.14.88)
- L-Histidinol phosphate + H2O <=> L-Histidinol + Orthophosphate (R03013, EC 3.1.3.15)
- Formylmethanofuran + 2 Oxidized ferredoxin + H2O <=> Methanofuran + 2 Reduced ferredoxin + CO2 + 2 H+ (R03015, EC 1.2.7.12)
- Monoterpenyl diphosphate + H2O <=> Monoterpenol + Diphosphate (R03016, EC 3.1.7.3)
- 4-Nitrophenol + Oxygen + NADH + H+ <=> 4-Nitrocatechol + NAD+ + H2O (R03023, EC 1.14.13.29)
- 4-Nitrophenyl phosphate + H2O <=> 4-Nitrophenol + Orthophosphate (R03024, EC 3.1.3.1, 3.1.3.2)
- (S)-3-Hydroxybutanoyl-CoA <=> Crotonoyl-CoA + H2O (R03026, EC 4.2.1.150, 4.2.1.17)
- (R)-3-Hydroxybutanoyl-CoA <=> Crotonoyl-CoA + H2O (R03027, EC 4.2.1.55)
- D-Arabinonate <=> 2-Dehydro-3-deoxy-D-xylonate + H2O (R03032, EC 4.2.1.5)
- D-Galactonate <=> 2-Dehydro-3-deoxy-D-galactonate + H2O (R03033, EC 4.2.1.140, 4.2.1.6)
- D-Galactono-1,4-lactone + H2O <=> D-Galactonate (R03034, EC 3.1.1.25)
- Dephospho-CoA + H2O <=> Pantetheine 4'-phosphate + AMP (R03036, EC 3.6.1.9)
- Isochorismate + H2O <=> (2S,3S)-2,3-Dihydro-2,3-dihydroxybenzoate + Pyruvate (R03037, EC 3.3.2.1)
- 3-Propylmalate + CoA <=> Pentanoyl-CoA + H2O + Glyoxylate (R03040, EC 2.3.3.12)
- Polyphosphate(n) + H2O <=> Polyphosphate(n-1) + Orthophosphate (R03042, EC 3.6.1.11)
- 3-Hydroxypropionyl-CoA <=> Propenoyl-CoA + H2O (R03045, EC 4.2.1.116, 4.2.1.17)
- 11-cis-Retinyl palmitate + H2O <=> 11-cis-Retinol + Hexadecanoic acid (R03049, EC 3.1.1.63)
- (R)-5,6-Dihydrothymine + H2O <=> (R)-3-Ureidoisobutyrate (R03055, EC 3.5.2.2)
- Leukotriene A4 + H2O <=> Leukotriene B4 (R03057, EC 3.3.2.6)
- 5(S)-HPETE <=> Leukotriene A4 + H2O (R03058, EC 1.13.11.34)
- 3'-Ribonucleotide + H2O <=> Ribonucleoside + Orthophosphate (R03060, EC 3.1.3.6)
- Cephalosporin C + H2O <=> Deacetylcephalosporin C + Acetate (R03062, EC 3.1.1.41)
- 6-(Hydroxymethyl)-7,8-dihydropterin + 4-Aminobenzoate <=> Dihydropteroate + H2O (R03066, EC 2.5.1.15)
- 2,3-Dimethylmaleate + H2O <=> (2R,3S)-2,3-Dimethylmalate (R03069, EC 4.2.1.85)
- 2 Ferrocytochrome + Nitrate <=> 2 Ferricytochrome + Nitrite + H2O (R03071, EC 1.9.6.1)
- 3-Dehydroquinate <=> 3-Dehydroshikimate + H2O (R03084, EC 4.2.1.10)
- Estradiol-17beta + Reduced acceptor + Oxygen <=> 6beta-Hydroxy-17beta-estradiol + Acceptor + H2O (R03086, EC 1.14.99.11)
- 19-Oxotestosterone + Oxygen + [Reduced NADPH---hemoprotein reductase] <=> Estradiol-17beta + Formate + [Oxidized NADPH---hemoprotein reductase] + H2O (R03087, EC 1.14.14.14)
- Estradiol-17beta + H+ + Oxygen + NADH <=> 2-Hydroxyestradiol + NAD+ + H2O (R03088, EC 1.14.14.1)
- Estradiol-17beta + H+ + Oxygen + NADPH <=> Estriol + NADP+ + H2O (R03089, EC 1.14.14.1)
- Estradiol-17beta + H+ + Oxygen + NADPH <=> 2-Hydroxyestradiol + NADP+ + H2O (R03090, EC 1.14.14.1)
- 3-Indoleacetonitrile + 2 H2O <=> Indole-3-acetate + Ammonia (R03093, EC 3.5.5.1)
- (Indol-3-yl)acetamide + H2O <=> Indole-3-acetate + Ammonia (R03096, EC 3.5.1.4, 3.5.1.-)
- L-2-Aminoadipate 6-semialdehyde + NAD+ + H2O <=> L-2-Aminoadipate + NADH + H+ (R03102, EC 1.2.1.31)
- L-2-Aminoadipate 6-semialdehyde + NADP+ + H2O <=> L-2-Aminoadipate + NADPH + H+ (R03103, EC 1.2.1.31)
- Plasmenylcholine + H2O <=> 1-(1-Alkenyl)-sn-glycero-3-phosphocholine + Fatty acid (R03107, EC 3.1.1.4)
- 1,3-beta-D-Glucan + H2O <=> 1,3-beta-D-Glucan + alpha-D-Glucose (R03115, EC 3.2.1.58)
- Cyclomaltodextrin + H2O <=> Maltodextrin (R03122, EC 3.2.1.54)
- Dihydrokaempferol + [Reduced NADPH---hemoprotein reductase] + Oxygen <=> Taxifolin + [Oxidized NADPH---hemoprotein reductase] + H2O (R03124, EC 1.14.14.81, 1.14.14.82)
- Dihydrokaempferol + 2 [Reduced NADPH---hemoprotein reductase] + 2 Oxygen <=> Dihydromyricetin + 2 [Oxidized NADPH---hemoprotein reductase] + 2 H2O (R03125, EC 1.14.14.81)
- Dihydrokaempferol + 2-Oxoglutarate + Oxygen <=> Kaempferol + Succinate + CO2 + H2O (R03126, EC 1.14.20.6)
- 1,3-Diaminopropane + Oxygen + H2O <=> 3-Aminopropanal + Ammonia + Hydrogen peroxide (R03139, EC 1.4.3.21, 1.4.3.22)
- Pyruvate + Ubiquinone + H2O <=> Acetate + Ubiquinol + CO2 (R03145, EC 1.2.5.1)
- Myosin light chain phosphate + H2O <=> Myosin light chain + Orthophosphate (R03151, EC 3.1.3.53)
- 3-Hydroxypropanoate + CoA <=> 3-Hydroxypropionyl-CoA + H2O (R03158, EC 3.1.2.4)
- alpha-L-Fucoside + H2O <=> Alcohol + L-Fucose (R03162, EC 3.2.1.51)
- Hydroxymethylbilane <=> Uroporphyrinogen III + H2O (R03165, EC 4.2.1.75)
- Hydroxymethylbilane <=> Uroporphyrinogen I + H2O (R03166)
- Lipid hydroperoxide + 2 Glutathione <=> Lipid + Glutathione disulfide + 2 H2O (R03167, EC 1.11.1.12)
- 4-Guanidinobutanal + NAD+ + H2O <=> 4-Guanidinobutanoate + NADH + H+ (R03177, EC 1.2.1.54)
- 4-Guanidinobutanamide + H2O <=> 4-Guanidinobutanoate + Ammonia (R03180, EC 3.5.1.4)
- ATP + N-Methylhydantoin + 2 H2O <=> ADP + Orthophosphate + N-Carbamoylsarcosine (R03187, EC 3.5.2.14)
- N-Formimino-L-aspartate + H2O <=> N-Formyl-L-aspartate + Ammonia (R03188, EC 3.5.3.5)
- (R)-4-Dehydropantoate + NAD+ + H2O <=> (R)-3,3-Dimethylmalate + NADH + H+ (R03198, EC 1.2.1.33)
- (S)-6-Hydroxynicotine + H2O + Oxygen <=> 6-Hydroxypseudooxynicotine + Hydrogen peroxide (R03202, EC 1.5.3.5)
- 2,5-Dihydroxypyridine + Oxygen + H2O <=> Maleamate + Formate (R03204)
- 2-Hydroxypyridine + Reduced acceptor + Oxygen <=> 2,5-Dihydroxypyridine + Acceptor + H2O (R03206, EC 1.14.99.26)
- 2 3,5-Diiodo-L-tyrosine + Hydrogen peroxide <=> Thyroxine + Dehydroalanine + 2 H2O (R03208, EC 1.11.1.8)
- Cyclohexane-1,3-dione + H2O <=> 5-Oxohexanoic acid (R03211, EC 3.7.1.10)
- N,6-O-Disulfo-D-glucosamine + H2O <=> N-Sulfo-D-glucosamine + Sulfate (R03216, EC 3.1.6.11)
- Coproporphyrinogen III + Oxygen <=> Protoporphyrinogen IX + 2 CO2 + 2 H2O (R03220, EC 1.3.3.3)
- (3R)-3-Hydroxyacyl-CoA <=> cis-2,3-Dehydroacyl-CoA + H2O (R03224, EC 4.2.1.17)
- 5-Amino-2-oxopentanoic acid <=> 1-Pyrroline-2-carboxylate + H2O (R03249)
- 5-Amino-2-oxopentanoic acid + Urea <=> 5-Guanidino-2-oxopentanoate + H2O (R03250)
- 3-Deoxy-D-manno-octulosonate 8-phosphate + Orthophosphate <=> Phosphoenolpyruvate + D-Arabinose 5-phosphate + H2O (R03254, EC 2.5.1.55)
- 6-Phospho-beta-D-galactoside + H2O <=> Alcohol + D-Galactose 6-phosphate (R03255, EC 3.2.1.85)
- Lactose 6'-phosphate + H2O <=> beta-D-Glucose + D-Galactose 6-phosphate (R03256, EC 3.2.1.85)
- 3',5'-Cyclic nucleotide + H2O <=> Nucleoside 5'-phosphate (R03259, EC 3.1.4.17)
- Corticosterone + 2 Reduced adrenal ferredoxin + Oxygen + 2 H+ <=> 18-Hydroxycorticosterone + 2 Oxidized adrenal ferredoxin + H2O (R03262, EC 1.14.15.4, 1.14.15.5)
- 18-Hydroxycorticosterone + Reduced adrenal ferredoxin + Oxygen <=> Aldosterone + Oxidized adrenal ferredoxin + 2 H2O (R03263, EC 1.14.15.4, 1.14.15.5)
- [Acetyl-CoA carboxylase] phosphate + H2O <=> [Acetyl-CoA carboxylase] + Orthophosphate (R03273, EC 3.1.3.44)
- 2-Hydroxycyclohexan-1-one + Oxygen + NADPH + H+ <=> 6-Hydroxyhexan-6-olide + NADP+ + H2O (R03281, EC 1.14.13.66)
- 4-Trimethylammoniobutanal + NAD+ + H2O <=> 4-Trimethylammoniobutanoate + NADH + H+ (R03283, EC 1.2.1.3, 1.2.1.47)
- beta-Alanyl-N(pi)-methyl-L-histidine + H2O <=> beta-Alanine + N(pi)-Methyl-L-histidine (R03288, EC 3.4.13.20, 3.4.13.5)
- 3-Hydroxyphenylacetate + Oxygen + NADH + H+ <=> 3,4-Dihydroxyphenylacetate + NAD+ + H2O (R03299, EC 1.14.14.9)
- 3,4-Dihydroxyphenylacetaldehyde + NAD+ + H2O <=> 3,4-Dihydroxyphenylacetate + NADH + H+ (R03300, EC 1.2.1.29, 1.2.1.39)
- 3,4-Dihydroxyphenylacetaldehyde + NADP+ + H2O <=> 3,4-Dihydroxyphenylacetate + NADPH + H+ (R03302, EC 1.2.1.5)
- L-Glutamate 5-semialdehyde <=> (S)-1-Pyrroline-5-carboxylate + H2O (R03314)
- UDP-N-acetyl-D-mannosamine + 2 NAD+ + H2O <=> UDP-N-acetyl-D-mannosaminouronate + 2 NADH + 2 H+ (R03317, EC 1.1.1.336)
- 17alpha-Hydroxyprogesterone + [Reduced NADPH---hemoprotein reductase] + Oxygen <=> 11-Deoxycortisol + [Oxidized NADPH---hemoprotein reductase] + H2O (R03326, EC 1.14.14.16)
- 17alpha-Hydroxyprogesterone + 2 Reduced ferredoxin + Oxygen + 2 H+ <=> 21-Deoxycortisol + 2 Oxidized ferredoxin + H2O (R03329, EC 1.14.15.4)
- D-myo-Inositol 1,3-bisphosphate + H2O <=> Inositol 1-phosphate + Orthophosphate (R03330, EC 3.1.3.64)
- sn-Glycero-3-phospho-1-inositol + H2O <=> Glycerol + Inositol 1-phosphate (R03331, EC 3.1.4.43)
- 1-Phosphatidyl-D-myo-inositol + H2O <=> Inositol 1-phosphate + 1,2-Diacyl-sn-glycerol (R03332, EC 3.1.4.11, 3.1.4.3)
- D-myo-Inositol 1,2-cyclic phosphate + H2O <=> Inositol 1-phosphate (R03333, EC 3.1.4.43)
- N,N-Dimethylaniline + Oxygen + NADPH + H+ <=> N,N-Dimethylaniline N-oxide + NADP+ + H2O (R03344, EC 1.14.13.8)
- Nicotinate D-ribonucleotide + H2O <=> Nicotinate D-ribonucleoside + Orthophosphate (R03346, EC 3.1.3.5, 3.1.3.-)
- (3S,5S)-3,5-Diaminohexanoate + H2O + NAD+ <=> (S)-5-Amino-3-oxohexanoic acid + Ammonia + NADH + H+ (R03349, EC 1.4.1.11)
- 3-Deoxy-D-manno-octulosonate 8-phosphate + H2O <=> 3-Deoxy-D-manno-octulosonate + Orthophosphate (R03350, EC 3.1.3.45)
- 3-Hydroxy-2-methylpropanoyl-CoA + H2O <=> 3-Hydroxy-2-methylpropanoate + CoA (R03352, EC 3.1.2.4)
- Lactosylceramide + H2O <=> Glucosylceramide + D-Galactose (R03355, EC 3.2.1.23)
- 1-Phosphatidyl-D-myo-inositol + H2O <=> 1-Acylglycerophosphoinositol + Carboxylate (R03360, EC 3.1.1.52)
- 1-Phosphatidyl-1D-myo-inositol 3-phosphate + H2O <=> 1-Phosphatidyl-D-myo-inositol + Orthophosphate (R03363, EC 3.1.3.64, 3.1.3.67)
- 3-(2-Hydroxyphenyl)propanoate + Oxygen + NADH + H+ <=> 3-(2,3-Dihydroxyphenyl)propanoate + NAD+ + H2O (R03369, EC 1.14.13.4)
- Octadecanoyl-[acyl-carrier protein] + 2 Reduced ferredoxin + Oxygen + 2 H+ <=> Oleoyl-[acyl-carrier protein] + 2 Oxidized ferredoxin + 2 H2O (R03370, EC 1.14.19.2)
- Phytic acid + H2O <=> D-myo-Inositol 1,2,4,5,6-pentakisphosphate + Orthophosphate (R03371, EC 3.1.3.62, 3.1.3.8)
- Phytic acid + H2O <=> Inositol 1,2,3,5,6-pentakisphosphate + Orthophosphate (R03372, EC 3.1.3.26)
- CDP-4-dehydro-3,6-dideoxy-D-glucose + NAD+ + H2O <=> CDP-4-dehydro-6-deoxy-D-glucose + NADH + H+ (R03391, EC 1.17.1.1)
- CDP-4-dehydro-3,6-dideoxy-D-glucose + NADP+ + H2O <=> CDP-4-dehydro-6-deoxy-D-glucose + NADPH + H+ (R03392, EC 1.17.1.1)
- 1D-myo-Inositol 1,4-bisphosphate + H2O <=> myo-Inositol 4-phosphate + Orthophosphate (R03393, EC 3.1.3.57)
- D-myo-Inositol 1,4,5-trisphosphate + H2O <=> 1D-myo-Inositol 1,4-bisphosphate + Orthophosphate (R03394, EC 3.1.3.56)
- Dehydroepiandrosterone sulfate + H2O <=> Dehydroepiandrosterone + Sulfate (R03404, EC 3.1.6.2)
- Dehydroepiandrosterone + H+ + Oxygen + NADPH <=> 16alpha-Hydroxydehydroepiandrosterone + NADP+ + H2O (R03408, EC 1.14.14.1, 1.14.14.-)
- Guanosine 3'-diphosphate 5'-triphosphate + H2O <=> Guanosine 3',5'-bis(diphosphate) + Orthophosphate (R03409, EC 3.6.1.11, 3.6.1.40)
- 1-(1-Alkenyl)-sn-glycero-3-phosphoethanolamine + H2O <=> Aldehyde + sn-Glycero-3-phosphoethanolamine (R03415, EC 3.3.2.2)
- 1-Acyl-sn-glycero-3-phosphoethanolamine + H2O <=> Fatty acid + sn-Glycero-3-phosphoethanolamine (R03416, EC 3.1.1.5)
- 2-Acyl-sn-glycero-3-phosphoethanolamine + H2O <=> Fatty acid + sn-Glycero-3-phosphoethanolamine (R03417, EC 3.1.1.5)
- N4-(Acetyl-beta-D-glucosaminyl)asparagine + H2O <=> N-Acetyl-beta-D-glucosaminylamine + L-Aspartate (R03421, EC 3.5.1.26)
- 2',3'-Cyclic nucleotide + H2O <=> Nucleoside 2'-phosphate (R03422, EC 3.1.4.37)
- 2',3'-Cyclic nucleotide + H2O <=> Nucleoside 3'-phosphate (R03423, EC 3.1.4.16)
- 1D-myo-Inositol 1,3,4-trisphosphate + H2O <=> D-myo-Inositol 3,4-bisphosphate + Orthophosphate (R03427, EC 3.1.3.57)
- 1D-myo-Inositol 1,3,4,5-tetrakisphosphate + H2O <=> 1D-myo-Inositol 1,3,4-trisphosphate + Orthophosphate (R03430, EC 3.1.3.56)
- 1D-myo-Inositol 1,3,4,5-tetrakisphosphate + H2O <=> D-myo-Inositol 1,4,5-trisphosphate + Orthophosphate (R03434, EC 3.1.3.62)
- 1-Phosphatidyl-D-myo-inositol 4,5-bisphosphate + H2O <=> D-myo-Inositol 1,4,5-trisphosphate + 1,2-Diacyl-sn-glycerol (R03435, EC 3.1.4.11)
- (R)-2-Hydroxybutane-1,2,4-tricarboxylate <=> (Z)-But-1-ene-1,2,4-tricarboxylate + H2O (R03444, EC 4.2.1.114, 4.2.1.-)
- 4-(2-Aminophenyl)-2,4-dioxobutanoate <=> 4-Hydroxy-2-quinolinecarboxylic acid + H2O (R03445, EC 2.6.1.63, 2.6.1.7)
- ADP-D-ribosyl-[dinitrogen reductase] + H2O <=> [Dinitrogen reductase] + ADP-ribose (R03446, EC 3.2.2.24)
- 1,8-Diazacyclotetradecane-2,9-dione + H2O <=> N-(6-Aminohexanoyl)-6-aminohexanoate (R03448, EC 3.5.2.12)
- [Pyruvate dehydrogenase (acetyl-transferring)] phosphate + H2O <=> [Pyruvate dehydrogenase (acetyl-transferring)] + Orthophosphate (R03450, EC 3.1.3.43)
- 3,9-Dihydroxypterocarpan + [Reduced NADPH---hemoprotein reductase] + Oxygen <=> 3,6,9-Trihydroxypterocarpan + [Oxidized NADPH---hemoprotein reductase] + H2O (R03452, EC 1.14.14.93)
- 2-Acetyl-1-alkyl-sn-glycero-3-phosphate + H2O <=> 1-Alkyl-2-acetyl-sn-glycerol + Orthophosphate (R03454, EC 3.1.3.59)
- D-erythro-1-(Imidazol-4-yl)glycerol 3-phosphate <=> 3-(Imidazol-4-yl)-2-oxopropyl phosphate + H2O (R03457, EC 4.2.1.19)
- 2,5-Diamino-6-(5-phospho-D-ribosylamino)pyrimidin-4(3H)-one + H2O <=> 5-Amino-6-(5'-phosphoribosylamino)uracil + Ammonia (R03459, EC 3.5.4.26)
- 5,10-Methenyltetrahydromethanopterin + H2O <=> 5-Formyl-5,6,7,8-tetrahydromethanopterin + H+ (R03464, EC 3.5.4.27)
- (3E)-4-(2-Carboxyphenyl)-2-oxobut-3-enoate + H2O <=> 2-Carboxybenzaldehyde + Pyruvate (R03465, EC 4.1.2.34)
